Candidate Homo sapiens genes, from OCR of the figure and alias matching: BRAF, ERBB2, PI3

Caption: Interactions between established and emerging clinical biomarkers suggest that more comprehensive molecular profiling would improve patient outcomes a. Detection of, and stratification based on genetic and/or clinical features associated with primary resistance, such as alterations in the MAPK signalling pathway, might improve responsiveness to targeted therapies and/or enable the identification of more effective drug combinations. b. The accumulation of low-prevalence ‘actionable’ alterations has the potential to increase the total use of biomarker-guided therapies c. The co-occurrence of more than one ‘actionable’ alteration might enable new treatment options when resistance develops, although the most appropriate treatment sequence and/or drug combinations need to be determined. BRAFi, BRAF inhibitor; ERBB2amp, amplification of ERBB2/HER2; Fusion+, positive for kinase gene fusions; MSI-H, microsatellite instability-high; RASwt, RAS wild-type.
Paper: Biomarker-guided therapy for colorectal cancer: strength in complexity. Anita Sveen, et al. Nat Rev Clin Oncol. ;17(1):11-32. PMC7577509, Figure 1
Pathway figure: Clinical implications of biomarker interactions in CRC
